Organism: Homo sapiens

Steps:

Step 1. Defective DAXX does not bind ATRX
Failed reaction: it does not take place, and no products form. Normal inputs: DAXX Truncation Mutants (N-terminus) + ATRX
Takes place in: nucleoplasm
DAXX mutations identified in cancer are frequently nonsense and frameshift mutations that result in premature protein truncation. Mutant DAXX proteins are frequently lost or mis-localized and are usually undetectable in the nucleus. DAXX contains an ATRX-binding region that maps to PAH domains of DAXX, PAH1 and PAH2, which are located in the N-terminal portion of DAXX. At least the PAH1 domain is needed for binding to ATRX, and a recombinant construct consisting of amino acids 1-160 of DAXX, which includes the PAH1 domain, is able to bind to ATRX, but the binding is stronger if PAH2 domain is also included (if the recombinant DAXX construct consists of amino acids 1-260) (Tang et al. 2004). Minimally, amino acids 55-144 are required for DAXX binding to ATRX (Wang et al. 2017). All DAXX truncation mutants in which the stop codon occurs upstream of the amino acid 144 are annotated as candidate loss-of-function mutants. These include the following nonsense mutants:
DAXX K56*
DAXX E104*
DAXX C106*
DAXX S138*.
DAXX frameshift mutants in which the frameshift occurs upstream of the codon 144 are also annotated as candidates:
DAXX H26Tfs*118
DAXX A36Qfs*108
DAXX R48Vfs*93
DAXX E72Nfs*72
DAXX C74*
DAXX L98Vfs*13
DAXX A103Sfs*40.
Missense mutants of DAXX have not been functionally tested in the context of the full-length protein, just in the context of the DAXX fragment that consists of amino acids 55-144 (Wang et al. 2017) and are not shown here.
Where:
  DAXX Truncation Mutants (N-terminus) = any of DAXX H26Tfs*118, DAXX A36Qfs*108, DAXX R48Vfs*93, DAXX K56*, DAXX E72Nfs*72, DAXX C74*, DAXX L98Vfs*13, DAXX A103Sfs*40, DAXX E104*, DAXX C106*, DAXX S138*
  DAXX H26Tfs*118: with Replacement of residues 26 to 142 by THSPMRPHLGQKPLAPLSLMGPEEAVVRAARNATSWRMRSCSKSSLNFVRCRQQTTLRWSHSSITGSNVPTLCFWPRRSSATSSLGSCLGPGAGQPSSMSTSMSSALFSRPTQPKRS
  DAXX A36Qfs*108: with Replacement of residues 36 to 142 by QKPLAPLSLMGPEEAVVRAARNATSWRMRSCSKSSLNFVRCRQQTTLRWSHSSITGSNVPTLCFWPRRSSATSSLGSCLGPGAGQPSSMSTSMSSALFSRPTQPKRS
  DAXX R48Vfs*93: with Replacement of residues 48 to 139 by VVRAARNATSWRMRSCSKSSLNFVRCRQQTTLRWSHSSITGSNVPTLCFWPRRSSATSSLGSCLGPGAGQPSSMSTSMSSALFSRPTQPKRS
  DAXX E72Nfs*72: with Replacement of residues 72 to 142 by NFVRCRQQTTLRWSHSSITGSNVPTLCFWPRRSSATSSLGSCLGPGAGQPSSMSTSMSSALFSRPTQPKRS
  DAXX L98Vfs*13: with Replacement of residues 98 to 109 by VFGLGGVLQHPL
  DAXX A103Sfs*40: with Replacement of residues 103 to 141 by SSATSSLGSCLGPGAGQPSSMSTSMSSALFSRPTQPKRS
PMID: 28875424, 14990586

Participating genes (2): ATRX, DAXX

Pathway: Defective Inhibition of DNA Recombination at Telomere Due to DAXX Mutations
Reactome R-HSA-9670613

Parent pathway: Defective Inhibition of DNA Recombination at Telomere

A small portion of tumors that are positive for alternative lengthening of telomeres (ALT) markers and negative for mutations in the ATRX gene harbor loss-of-function mutations in the DAXX gene, which encodes the ATRX binding partner DAXX. For review, please refer to Gocha et al. 2013, and Pickett and Reddel 2015.
PMID: 26581522, 23219603